MYCN (MYCN proto-oncogene, bHLH transcription factor) (part 1 of 2)
Homo sapiens, CollecTRI2

Regulator class: DNA-binding transcription factor
Content: signed links from curated resources and from text mining of abstracts (ExTRI2); counts in brackets are statements of an increase or a decrease

Activated targets (261):
- PAICS: ExTRI2; PMID 31624245
- BARHL1: ExTRI2; PMID 23193000
- CCNA2: ExTRI2; PMID 11307151
- ATF4: ExTRI2; PMID 31088832
- CCND2: ExTRI2, NTNU Curated (6 up, 2 down); PMID 19208763, 23063798, 17585069, 26238256, 30573562, 35867756, 12381668
- CLU: ExTRI2, TRRUST, NTNU Curated (3 up, 5 down); PMID 23362253, 26062444, 19401549
- MTAP: ExTRI2; PMID 35174317
- FOS: ExTRI2; PMID 1902412
- TOMM20: ExTRI2; PMID 33562123
- MTHFD2: ExTRI2 (2 up, 0 down); PMID 31624245
- WDR5: ExTRI2 (2 up, 0 down); PMID 26471359
- POU4F3: ExTRI2; PMID 23193000
- MCM7: ExTRI2, HTRI, TRRUST, DoRothEA_A (7 up, 0 down); PMID 17826980, 15668898, 11861392, 15706435, 17464317
- ZNF695 (zinc finger protein 695): ExTRI2 (3 up, 0 down); PMID 36311753
- LIN28A: ExTRI2; PMID 25880909
- ABCC1: ExTRI2, TRRUST, SIGNOR, NTNU Curated (7 up, 0 down); PMID 10348353, 14737110, 7923112, 9516823, 18085475, 25640269, 15979785, 16575006
- MPO: NTNU Curated; PMID 23554972
- MIR29A: ExTRI2; PMID 24898736
- AHCY: ExTRI2; PMID 27876123
- BMPR2: ExTRI2; PMID 32714600
- C3 (complement C3): ExTRI2; PMID 24200836
- INSM1: ExTRI2 (11 up, 0 down); PMID 29501727, 37301315, 26456864, 36290282, 32966884, 37627018, 30755485, 30975032
- TCF7: ExTRI2; PMID 17724465
- ENO2: ExTRI2 (2 up, 1 down); PMID 29797634, 36149505, 30783385
- BAX: ExTRI2, TRRUST, GEREDB (6 up, 0 down); PMID 19885598, 10050884, 11107122, 9690515
- SLC1A5: ExTRI2 (3 up, 0 down); PMID 25142020
- ODC1: ExTRI2, GEREDB, NTNU Curated (13 up, 0 down); PMID 19960435, 23440295, 35978151, 8761302, 32786875, 33918978, 30700572, 35242701 and 10 more
- SCARB1: ExTRI2; PMID 29753460
- BID: ExTRI2; PMID 15632181
- ACY3: ExTRI2; PMID 21128244
- CASR: ExTRI2; PMID 23108190
- MMP2: ExTRI2, GEREDB (6 up, 0 down); PMID 12085233, 19540207
- GSTP1: ExTRI2; PMID 22202125, 7576968
- ZNF436: ExTRI2; PMID 37904225
- SHH: ExTRI2 (2 up, 0 down); PMID 36786675, 26766587
- FASLG: ExTRI2, GEREDB (2 up, 0 down); PMID 10050884
- HIF1A: ExTRI2 (2 up, 0 down); PMID 23395630, 26398947
- SLC16A1: ExTRI2 (2 up, 0 down); PMID 32123312, 26434591, 24285728
- C9orf78: ExTRI2; PMID 35167828
- TLR3: ExTRI2; PMID 31857701
- DDX56: ExTRI2; PMID 33497018
- MCM5: HTRI, TRRUST, DoRothEA_A (2 up, 0 down); PMID 17826980
- GLDC: ExTRI2 (2 up, 0 down); PMID 31444411, 37545226
- YTHDF1: ExTRI2; PMID 36949231
- TRPM6: ExTRI2 (3 up, 0 down); PMID 25277194
- PTK2: ExTRI2, GOA, NTNU Curated (7 up, 0 down); PMID 20515733, 17327229, 20160475, 20410685
- ASCL1: ExTRI2, Pavlidis2021 (2 up, 1 down); PMID 17124508, 28187790, 12107114, 31819055, 26815535, 34729395, 36263020
- SLC16A7 (solute carrier family 16 member 7): ExTRI2; PMID 26434591
- BMPR1B: ExTRI2; PMID 32714600
- IGF2BP3: ExTRI2 (2 up, 0 down); PMID 37156775
- EHMT2: ExTRI2; PMID 37894922
- PDCD1: ExTRI2; PMID 36441248
- WEE1: ExTRI2; PMID 23531080
- PTDSS1: ExTRI2, NTNU Curated; PMID 21068393
- MCM3: HTRI, TRRUST, DoRothEA_A (2 up, 0 down); PMID 17826980
- TFRC: ExTRI2 (3 up, 0 down); PMID 31381839, 35174317, 34011924
- TWIST1: ExTRI2 (5 up, 0 down); PMID 25475555, 15607966, 32629858, 23091802
- IGF1R: ExTRI2, GEREDB (4 up, 0 down); PMID 10383152, 12730680
- DOT1L: ExTRI2; PMID 28209620
- PLK1 (polo like kinase 1): ExTRI2 (2 up, 0 down); PMID 35978151, 27773673
- HK2: ExTRI2 (3 up, 0 down); PMID 27282387, 34746127, 20961996
- TPX2: ExTRI2; PMID 35317024
- XIAP: ExTRI2; PMID 37874199
- PRDM2: ExTRI2; PMID 20878080
- NEUROD1: ExTRI2 (2 up, 0 down); PMID 34937609, 23193000, 21349947
- LDHA: ExTRI2 (3 up, 0 down); PMID 27282387, 27919448, 20961996
- NTRK2: ExTRI2, GEREDB (3 up, 0 down); PMID 12808116
- PDF: ExTRI2; PMID 34745201
- PARP1: ExTRI2; PMID 29138344
- NCR3LG1: ExTRI2; PMID 27622013
- VEGFD: ExTRI2 (2 up, 0 down); PMID 22804730, 20179233
- MCL1: ExTRI2 (3 up, 0 down); PMID 31844686, 27773673, 36989355
- MCM8: ExTRI2, HTRI, TRRUST, DoRothEA_A (3 up, 0 down); PMID 17826980
- CCND1: ExTRI2 (2 up, 2 down); PMID 23063798, 12777630, 17585069, 30573562
- ADAM22: ExTRI2; PMID 32629858
- MELK: ExTRI2; PMID 29416794
- CTNNB1: ExTRI2; PMID 32495183
- PGK1: ExTRI2; PMID 20961996
- TNFRSF25: ExTRI2; PMID 11750845
- PTMA: ExTRI2; PMID 8866647
- CDH1: ExTRI2; PMID 20173740, 23364919
- POTEF: ExTRI2; PMID 1955105
- ROCK1: ExTRI2; PMID 22382496
- LINC00200 (long independently transcribed non-coding RNA 200): ExTRI2; PMID 35969939
- TRPM2: ExTRI2; PMID 36446940
- HDAC2: ExTRI2, TRRUST, GEREDB (5 up, 0 down); PMID 20697349, 15382088, 33968920
- BLM: ExTRI2; PMID 27876123
- PAX3: ExTRI2, NTNU Curated (2 up, 0 down); PMID 12095979
- BDNF: ExTRI2; PMID 11166915
- SIRT2: ExTRI2, SIGNOR, NTNU Curated (4 up, 0 down); PMID 23175188
- HMGA1: ExTRI2 (8 up, 3 down); PMID 16166307, 15631895, 15923078, 10344762, 29328367
- PHGDH: ExTRI2; PMID 33284994, 36319669
- ABCE1: ExTRI2; PMID 32651259
- MCM2: HTRI, TRRUST, DoRothEA_A (2 up, 0 down); PMID 17826980
- PTH1R: ExTRI2; PMID 31293052
- MYBL2: ExTRI2, TRRUST (2 up, 0 down); PMID 21304178
- LYAR: ExTRI2; PMID 28686580
- RMI2 (RecQ mediated genome instability 2): ExTRI2; PMID 29138344
- EIF4EBP1: ExTRI2; PMID 35379801
- CAV1: ExTRI2, Pavlidis2021 (0 up, 2 down); PMID 11258956
- MIR548L: ExTRI2; PMID 36396668
- IGFBP4: ExTRI2; PMID 10383152
- MYCN: NTNU Curated; PMID 15382088, 19766596
- SLC27A2: ExTRI2; PMID 35764645
- TP53: ExTRI2, HTRI, TRRUST, GEREDB, NTNU Curated, DoRothEA_A (23 up, 4 down); PMID 20145147, 19885598, 21862876, 10050884, 20811720, 11107122, 24952595, 23091802 and 13 more
- MYC (MYC proto-oncogene, bHLH transcription factor): ExTRI2, GEREDB (9 up, 6 down); PMID 2501083, 2004353, 34847775, 1986238, 16864777, 2810395, 34258104, 9719306 and 10 more
- TET1 (tet methylcytosine dioxygenase 1): ExTRI2; PMID 35942521
- SULF2: ExTRI2; PMID 25164011
- RB1: ExTRI2 (3 up, 1 down); PMID 28165337, 36982482, 33838899
- PRMT5: ExTRI2; PMID 33562123
- PCNA: ExTRI2 (5 up, 0 down); PMID 8093685, 11307151, 7700181
- E2F2: ExTRI2 (4 up, 0 down); PMID 35978151, 12777630, 28209620, 31346162
- IGFBP2: ExTRI2 (2 up, 0 down); PMID 10383152
- SMAD9: ExTRI2 (2 up, 0 down); PMID 36539767
- NES: HTRI, TRRUST, GEREDB, NTNU Curated, DoRothEA_A (3 up, 0 down); PMID 15117961
- POLA2: ExTRI2; PMID 36052716
- MXD1: ExTRI2; PMID 17938259
- BMI1 (BMI1 proto-oncogene, polycomb ring finger): ExTRI2, TRRUST, NTNU Curated (8 up, 1 down); PMID 21856782, 20190806, 17392175
- ID2: ExTRI2, TRRUST (5 up, 0 down); PMID 12670915, 23063798, 12545167, 17585069, 11782392, 11836171, 15390183, 11034201 and 2 more
- LIN28B (lin-28 RNA binding posttranscriptional regulator B): ExTRI2 (4 up, 1 down); PMID 33562123, 19495417, 30504901, 26123663, 32323486, 31844686, 21533284, 34779407 and 1 more
- DHX58: ExTRI2; PMID 30179292
- CRABP2: ExTRI2, NTNU Curated (5 up, 0 down); PMID 16912187, 18955045
- GPC2: ExTRI2; PMID 34337560, 28898695
- LRG1: ExTRI2; PMID 22382496
- EXO1: ExTRI2; PMID 36311753
- F8A3: ExTRI2; PMID 34745201
- NTN1: ExTRI2; PMID 33719214
- YBX2: ExTRI2, NTNU Curated (2 up, 0 down); PMID 16624424
- CCNE1: ExTRI2, NTNU Curated (4 up, 0 down); PMID 22120721, 35655142
- MTOR: ExTRI2; PMID 22907398
- FAS: ExTRI2; PMID 11181040
- BRCA1: ExTRI2; PMID 29138344
- L1CAM: ExTRI2; PMID 29328367
- PRMT1 (protein arginine methyltransferase 1): ExTRI2 (2 up, 0 down); PMID 32593299, 33562123, 27571165
- CDK6: ExTRI2 (2 up, 0 down); PMID 35317525, 17420990
- PMAIP1: ExTRI2, IntAct (2 up, 0 down); PMID 26859456, 23153536
- SNHG1: ExTRI2; PMID 27517149
- PDK1 (pyruvate dehydrogenase kinase 1): ExTRI2; PMID 26398947
- MCM4: HTRI, TRRUST, DoRothEA_A (2 up, 0 down); PMID 17826980
- ABCC3: ExTRI2 (6 up, 1 down); PMID 9516823, 10348353, 25640269, 8532000, 10425316, 10081488, 7923112, 14737110
- RET: ExTRI2; PMID 28187790, 29321660
- MMP9: ExTRI2 (3 up, 0 down); PMID 19540207, 34680394, 12193473
- IGF2BP1: ExTRI2 (2 up, 0 down); PMID 35346372
- RARB: GEREDB; PMID 12615055
- SOX2: ExTRI2; PMID 25880909, 30021854
- UROD: ExTRI2; PMID 28768907
- BBC3: ExTRI2 (3 up, 0 down); PMID 20145147, 23153536, 29769286
- MIR221: ExTRI2; PMID 17943719
- SLC19A1: ExTRI2; PMID 32850011, 25860940
- NME2: ExTRI2 (2 up, 0 down); PMID 15833843, 11960382
- CEP55: ExTRI2; PMID 33497018
- ZNF281 (zinc finger protein 281): ExTRI2; PMID 29941555
- DHODH: ExTRI2; PMID 34462431
- TYMS: ExTRI2; PMID 36052716
- TRIM8: ExTRI2; PMID 28327152
- EZH2: ExTRI2 (4 up, 0 down); PMID 29022893, 29202477, 35960849
- GAS5: ExTRI2; PMID 28035057
- EHMT1 (euchromatic histone lysine methyltransferase 1): ExTRI2; PMID 37894922
- AURKA: ExTRI2 (2 up, 0 down); PMID 32757706, 19111882, 33768209
- TIMM50: ExTRI2; PMID 33562123
- SIRT1: ExTRI2; PMID 21698133
- BTK: ExTRI2; PMID 32705581
- TNFRSF10B: ExTRI2 (2 up, 0 down); PMID 15632181
- NAMPT: ExTRI2; PMID 35814452
- TRPM7: ExTRI2 (6 up, 0 down); PMID 25426416, 25277194
- CDK5R1: ExTRI2; PMID 31439587
- MEIS1 (Meis homeobox 1): ExTRI2; PMID 34669465
- RCC1: ExTRI2, NTNU Curated (4 up, 0 down); PMID 9792927
- IFNA17: ExTRI2 (2 up, 0 down); PMID 37142586
- PPARD: ExTRI2; PMID 17724465
- VEGFA: ExTRI2 (7 up, 0 down); PMID 18278068, 24439602, 15831462, 19148474, 19540207, 25292042, 24759734, 20179233
- FGF2: ExTRI2; PMID 19540207
- TERT: ExTRI2 (2 up, 1 down); PMID 35406427, 12077335
- ATOH1: ExTRI2; PMID 23193000
- MIR17HG (miR-17-92a-1 cluster host gene): ExTRI2, GEREDB (4 up, 0 down); PMID 19351822, 34026620, 35850708, 21796614, 27396325, 19401549, 28560387
- POU5F1: ExTRI2 (3 up, 0 down); PMID 25880909, 30053872
- NANOG: ExTRI2; PMID 25880909
- BIRC5: ExTRI2, TRRUST, NTNU Curated (4 up, 0 down); PMID 22703967, 38049564, 34746127, 37246217
- ALDH18A1: ExTRI2 (2 up, 0 down); PMID 33465163, 32075946
- TGFB2: GEREDB; PMID 9196027
- GFAP (glial fibrillary acidic protein): ExTRI2; PMID 27769070
- ROMO1: ExTRI2; PMID 36963289
- CTSD: ExTRI2, HTRI, TRRUST, SIGNOR, DoRothEA_A (5 up, 0 down); PMID 18566016, 35563171
- PARP2 (poly(ADP-ribose) polymerase 2): ExTRI2; PMID 29138344
- GCNT1: ExTRI2; PMID 30344930
- TRIB3 (tribbles pseudokinase 3): ExTRI2; PMID 23153536
- HIPK2: ExTRI2; PMID 23091802
- CDC27: ExTRI2; PMID 35242701
- DDB1: ExTRI2, TRRUST; PMID 12527763
- LRRN1: ExTRI2 (2 up, 0 down); PMID 18591937, 22815527
- TICRR: ExTRI2 (3 up, 0 down); PMID 36311753
- MCM10: ExTRI2, TRRUST (2 up, 0 down); PMID 17826980
- PAX2: ExTRI2 (2 up, 0 down); PMID 17357786
- IL15: ExTRI2; PMID 33668573
- TRAP1: ExTRI2 (2 up, 0 down); PMID 31615807, 31097545
- NTN3: ExTRI2; PMID 33719214
- E2F1: ExTRI2 (2 up, 0 down); PMID 32593299, 12777630
- MAVS: ExTRI2; PMID 31857701
- HSP90AA1: ExTRI2; PMID 33569349
- NOTCH2: ExTRI2; PMID 23243020
- MCM6: HTRI, TRRUST, DoRothEA_A (2 up, 0 down); PMID 17826980
- SKP2: ExTRI2, TRRUST, NTNU Curated (11 up, 4 down); PMID 17495526, 20424123, 18949372, 36027654, 23226679, 25843293, 17652624, 16618721
- PGP: ExTRI2; PMID 12819037
- NME1: ExTRI2 (4 up, 0 down); PMID 15833843, 11960382, 16232196
- CHEK2: ExTRI2; PMID 35655142
- ENPP2: ExTRI2, NTNU Curated (4 up, 0 down); PMID 11346880, 22975311
- SNRPD3: ExTRI2 (2 up, 0 down); PMID 38049564
- GLS (glutaminase): ExTRI2; PMID 26528759
- KLHL13: ExTRI2; PMID 32629858
- LMO1: ExTRI2; PMID 30321496
- CDK1: ExTRI2; PMID 37094904
- CHEK1: ExTRI2 (4 up, 0 down); PMID 33206174, 36311753
- CDK2: ExTRI2; PMID 35655142
- CCNB1IP1: ExTRI2 (3 up, 0 down); PMID 37461251
- BRD4: ExTRI2; PMID 34258104
- KLF10: ExTRI2; PMID 33559506
- MIR210: ExTRI2; PMID 35346372
- KDM3A: ExTRI2; PMID 24742640
- ALK: ExTRI2 (4 up, 1 down); PMID 24356251, 28193280, 28837676, 32323486, 34771690, 36755960
- MIR145: ExTRI2; PMID 32083506
- TFAP4: ExTRI2 (3 up, 0 down); PMID 27448979, 33567514, 29880876
- CDK4: ExTRI2 (3 up, 0 down); PMID 35867756, 23462184, 20424123
- KDM1A: ExTRI2; PMID 36223680
- BCL2: ExTRI2 (2 up, 1 down); PMID 18193081, 25292042, 31844686, 26959744, 24009722
- BMPR1A (bone morphogenetic protein receptor type 1A): ExTRI2; PMID 32714600
- SEC23IP: ExTRI2; PMID 18519756
- ANTXR1: ExTRI2; PMID 34523032
- MIR210HG: ExTRI2; PMID 35346372
- CBS: ExTRI2; PMID 35174317
- NRCAM: ExTRI2; PMID 17724465
- IGF2: ExTRI2; PMID 10383152
- MIR421: ExTRI2; PMID 20080624, 30657058, 31217018
- FOXM1: ExTRI2; PMID 30504901
- GLS2 (glutaminase 2): ExTRI2 (2 up, 0 down); PMID 26528759
- TRIM24: ExTRI2; PMID 37466744
- ZIC2: ExTRI2; PMID 35969939
- AXL: ExTRI2; PMID 23523856
- MDM2: ExTRI2, HTRI, TRRUST, NTNU Curated, DoRothEA_A (15 up, 3 down); PMID 15644444, 15927364, 15917661, 19649205, 23091802, 28216878, 20145147, 17363562 and 5 more
- DKC1 (dyskerin pseudouridine synthase 1): ExTRI2; PMID 27197171
- OAZ2: ExTRI2; PMID 19960435, 19047152
- HMOX1: ExTRI2 (2 up, 0 down); PMID 24380881
- TMEM160: ExTRI2; PMID 34745201
- KIT: ExTRI2; PMID 12800187, 19688062
- CDK5R2: ExTRI2; PMID 31439587
- PA2G4: ExTRI2; PMID 31501192
- TOPBP1: ExTRI2; PMID 29138344
- WDR77: ExTRI2; PMID 33562123
- MUC15: ExTRI2; PMID 38021164
- SOX4: ExTRI2 (2 up, 0 down); PMID 34709111, 34669465
- HDAC5: ExTRI2; PMID 23812427
- BIRC7: ExTRI2, GEREDB (4 up, 0 down); PMID 19724862, 20691667
- GAL: ExTRI2; PMID 32629858
- SHMT2 (serine hydroxymethyltransferase 2): ExTRI2; PMID 35018218
- LYVE1: ExTRI2; PMID 22241180
- DDX21: ExTRI2; PMID 33497018
- VTN: ExTRI2; PMID 31117974
- G6PD: ExTRI2; PMID 34235156
- MAPK1: ExTRI2; PMID 22382496
- MIR375: ExTRI2; PMID 24885481
- FABP5: ExTRI2; PMID 29328367
- HES1: ExTRI2 (2 up, 0 down); PMID 31598396, 23243020

Repressed targets (125):
- ABCB1 (ATP binding cassette subfamily B member 1): ExTRI2, TRRUST, SIGNOR, GEREDB, NTNU Curated (6 up, 6 down); PMID 7923112, 12819037, 7576968, 9516848, 2185879, 37997821, 17464317
- ABCG2 (ATP binding cassette subfamily G member 2 (JR blood group)): ExTRI2; PMID 20233711
- AKT2 (AKT serine/threonine kinase 2): ExTRI2; PMID 20409325
- AQP1 (aquaporin 1 (Colton blood group)): ExTRI2; PMID 33467498
- ARID1A (AT-rich interaction domain 1A): ExTRI2; PMID 31940489
- ARID3B (AT-rich interaction domain 3B): ExTRI2; PMID 36505784
- ATM (ATM serine/threonine kinase): ExTRI2 (2 up, 2 down); PMID 30657058, 20080624
- BCHE (butyrylcholinesterase): ExTRI2; PMID 28375942
- BCL2L11 (BCL2 like 11): ExTRI2; PMID 29156797
- BIN1 (bridging integrator 1): ExTRI2 (1 up, 1 down); PMID 11107117, 12960121
- BMAL1 (basic helix-loop-helix ARNT like 1): ExTRI2 (1 up, 2 down); PMID 34183658, 26387865
- CA9 (carbonic anhydrase 9): ExTRI2; PMID 22436629
- CADM1 (cell adhesion molecule 1): ExTRI2; PMID 20190806, 27055844
- CCL2 (C-C motif chemokine ligand 2): ExTRI2, NTNU Curated (0 up, 3 down); PMID 17710228
- CCNG2 (cyclin G2): ExTRI2 (0 up, 3 down); PMID 20697349
- CD44 (CD44 molecule (IN blood group)): ExTRI2, TRRUST, GEREDB (5 up, 5 down); PMID 19885598, 11035936, 9102228, 7576948, 17724465, 8558206, 7518353
